L-ala-L-asp (cpd29695) in ModelSEED biochemistry

formula C7H11N2O5, charge -1

Formed in:
- H2O [inside] + ATP [inside] + L-ala-L-asp [outside] => ADP [inside] + Phosphate [inside] + H+ [inside] + L-ala-L-asp [inside] (rxn30259)
- L-ala-L-asp [inside] <=> L-ala-L-asp [outside] (rxn30260)
Consumed in:
- H2O + L-ala-L-asp <=> L-Alanine + L-Aspartate (rxn30237)